Cell cycle in LNCaP cells after NETD
The deregulation of miR-17/CCND1 axis during neuroendocrine transdifferentiation of LNCaP prostate cancer cells. Jaroslaw Thomas Dankert, et al. PLoS One. 2018;13(7):e0200472. PMC6042731, F3

The pathway enrichment result for “cell cycle” (hsa04110) shows repressed genes marked with red asterisks and induced genes marked with blue asterisks.

Automatic matches of the figure's words to Homo sapiens gene names (unchecked): RAD21, SMAD4, MDM2, SKP2, BUB1, BUB3, PCNA, PLK1, CDK7, CDC45, CDC6, MYT1, CDH1, E2F1, DBF4, SMAD2, SMAD3, CDK2, ORC6
Automatic matches of the figure's words to Mus musculus gene names (unchecked): Rad21, Smad4, Mdm2, Skp2, Esp1, tp, Bub1, Bub3, Pcna, Plk1, Cdk7, Cdc45, Cdc6, Myt1, Cdh1, E2f1, Dbf4, Smad2, Smad3, tu, Cdk2, ap, Orc6
